TTC33 (Homo sapiens): relations recorded in Comparative Toxicogenomics Database
Pathway Commons computed the links between genes from records about chemicals. Many just mean that two genes share a chemical or a treatment in the cited papers.

TTC33 has its state changed by AQP7 [PMID 11972053, 32406909]; AQP9 [PMID 11972053, 19341753, 32406909]; AS3MT [PMID 28537708, 32406909]; CTSL [PMID 23968587, 32406909]; GSTO1 [PMID 16930657, 32406909]; PNP [PMID 12928150, 19248796, 32406909]; SLCO1B1 [PMID 16479312, 32406909].
TTC33 is affected by 17beta-estradiol [PMID 31614463]; 4,4'-sulfonyldiphenol [PMID 31601247]; FR900359 [PMID 37730182]; arsenite(3-) [PMID 32406909]; benzo[a]pyrene [PMID 27901495]; benzo[a]pyrene diol epoxide I [PMID 20018196]; cadmium atom [PMID 35301059]; clothianidin [PMID 31626844]; copper(II) sulfate [PMID 19549813]; cyclosporin A [PMID 20106945, 25562108]; dicrotophos [PMID 28302478]; ethyl methanesulfonate [PMID 23649840]; methyl methanesulfonate [PMID 23649840]; perfluorooctane-1-sulfonic acid [PMID 27153767]; quercetin [PMID 21632981]; silicon dioxide [PMID 25895662]; sodium arsenite [PMID 34032870]; urethane [PMID 28818685]; valproic acid [PMID 24935251, 27188386].
TTC33 is in a complex with G3BP1.